Organism: Homo sapiens
Source: PhosphoSitePlus regulatory sites

Modified sites with a known effect (1):
- S20 phosphorylation: TPPRKSAsLSNLHSL | domain Chibby | function: molecular association, regulation; intracellular localization | process: transcription, altered | protein binding: 14-3-3 zeta (induced) | note: interaction of PGEA1 with 14-3-3 zeta contributes to the formation of trimolecular complex with CTNNB1 | PMID 18573912; 25909186

Protein: CBY1 (chibby 1, beta catenin antagonist)
Protein type: Transcription regulation
UniProt: Q9Y3M2
